Caption: Hypothetical model of the phenylpropanoid metabolic pathway involved in the defence mechanism of the SCN HG type 0. Metabolites are represented by boxes, with red boxes indicating up‐regulated metabolites and green boxes indicating down‐regulated metabolites after SCN stress. Differentially expressed genes are marked in red font, and their expression changes following SCN stress are illustrated in a heat map. The right column of the heat map displays gene expression levels in SCN‐treated soybean roots, while the left column shows gene expression levels in untreated soybean roots. The colour bar at the bottom left corresponds to the relative expression levels of each gene in the heatmap. The proteins encoded by the differentially expressed genes in red are as follows: PAL (phenylalanine ammonia lyase), C4H (cinnamate‐4‐hydroxylase), CYP73A (trans‐cinnamate 4‐monooxygenase), CHS (chalcone synthase), CHI (chalcone isomerase), F3H (flavanone‐3‐hydroxylase), FLS (flavonol synthase), DFR (bifunctional dihydroflavonol 4‐reductase), ANS (anthocyanidin synthase), LAR (leucoanthocyanidin reductase), HIDH (2‐hydroxyisoflavanone dehydratase), IF7GT (isoflavone 7‐O‐glucosyltransferase) and IF7MAT (isoflavone 7‐O‐glucoside‐6″‐O‐malonyltransferase)
Paper: Multi‐omics analysis identified the GmUGT88A1 gene, which coordinately regulates soybean resistance to cyst nematode and isoflavone content. Haipeng Jiang, et al. Plant Biotechnol J. 2025 Apr;23(4). PMC11933870, F2
Pathway figure: The phenylpropanoid metabolic pathway involved in the defence mechanism of the SCN HG type 0
